Caption: Network of 125 components, antioxidant targets, and action pathways
Paper: Comprehensive Investigation into the Antioxidant Phytochemicals and Molecular Mechanisms of the Genus Ottelia: An Integrated Metabolomic and Network Pharmacology Approach. Yanan Liu, et al. Int J Mol Sci. 2026 May;27(9). PMC13164314, F6
Pathway figure: Comprehensive Investigation into the Antioxidant Phytochemicals and Molecular Mechanisms of the Genus Ottelia: An Integrated Metabolomic and Network Pharmacology Approach
